Automatic matches of the figure's words to Homo sapiens gene names (unchecked): EGFR, GPER1, GNAO1, GNAI1, GNAI2, GNAI3, GNAT1, GNAT2, GNAT3, GNAZ, GNAS, GNAL, GNAQ, GNA11, GNA14, GNA15, GNA12, GNA13, SRC, FGR, FYN, YES1, SERPINB1, MAPK3, PIK3CA, PIK3CB, PIK3CD, PIK3CG, PIK3R3, PIK3R4, PIK3R5, PIK3R6, PIK3R1, PIK3R2, PRKAR1A, PRKAR1B, PRKAR2A, PRKAR2B, PRKACA, PRKACB, PRKACG, CREB1, CREB3, CREB5, CREB3L1, CREB3L2, CREB3L3, CREB3L4, CREM, ATF1, ATF2, NFKB1, RELA, RELB, REL, NFKB2, SLC1A2

Caption: Proposed mechanism of GPR30 activation of glutamate transporter function in astrocytes. GPR30 enhances GLT-1 expression via G proteins and the cAMP/PKA pathway, transactivation of EGFR, and Src/MAPK/PI3K signaling from both GPR30 and EGFR. The transcription factors NF-κB and CREB mediate G1-induced GLT-1 expression in astrocytes.
Paper: GPR30 Regulates Glutamate Transporter GLT-1 Expression in Rat Primary Astrocytes. Eunsook Lee, et al. J Biol Chem. 2012 Aug 3;287(32):26817-26828. PMC3411019, F10
Pathway figure: GPR30 activation of glutamate transporter function in astrocytes
